Curated chemical-gene interactions, Comparative Toxicogenomics Database
Organism: organism not stated

Interactions in context:
- NQO1 protein results in increased metabolism of the compound (PMID 7620217)

Compound: 2,5-dimethyl-3,6-diaziridinyl-1,4-benzoquinone (MeSH C073715)
